# PRPF6 (pre-mRNA processing factor 6)

Organism: Homo sapiens
Source: CollecTRI2
Regulator class: candidate transcription cofactor
Content: signed links from curated resources and from text mining of abstracts (ExTRI2); counts in brackets are statements of an increase or a decrease

Activated targets (2):
- AR (androgen receptor): ExTRI2; PMID 16414017
- GATA3 (GATA binding protein 3): ExTRI2; PMID 37303939

Repressed targets (7):
- CCR7 (C-C motif chemokine receptor 7): ExTRI2; PMID 35547734
- CD40 (CD40 molecule): ExTRI2; PMID 35547734
- CD80 (CD80 molecule): ExTRI2; PMID 35547734
- CD83 (CD83 molecule): ExTRI2; PMID 35547734
- CD86 (CD86 molecule): ExTRI2; PMID 35547734
- SNHG16 (small nucleolar RNA host gene 16): ExTRI2; PMID 37303939
- ULK1 (unc-51 like autophagy activating kinase 1): ExTRI2; PMID 30103670

Targets with no sign in the literature, given a negative sign by the database's default rules (3):
- USH1G (USH1 protein network component sans): ExTRI2; PMID 38139438
- TTLL3 (tubulin tyrosine ligase like 3): ExTRI2; PMID 36176300
- TOMM40 (translocase of outer mitochondrial membrane 40): ExTRI2; PMID 20668160
